# ATN1
Organism: Homo sapiens
Identifier: P54259
Protein name: Atrophin-1

Regulation collected from pathway and interaction resources:
CASP3 (Caspase-3) activates ATN1 [ELM, HPRD, Wang; PMID 10085113, 9535906, 9361003]
MAPK8 (Mitogen-activated protein kinase 8) inhibits ATN1 [HPRD, PhosphoNetworks, PhosphoSite, SIGNOR, dbPTM, iPTMnet, phosphoELM; PMID 12812981, 15302935, 17081983]
BAIAP2 (BAR/IMD domain-containing adapter protein 2) acts on ATN1 [DOMINO, HINT, HPRD, IntAct, Lit-BM-17, SPIKE; PMID 10332026, 16713569]
MAPK10 (Mitogen-activated protein kinase 10) inhibits ATN1 [HPRD, PhosphoNetworks, PhosphoPoint, PhosphoSite, SIGNOR, iPTMnet, phosphoELM; PMID 12812981, 15302935]
RERE (Arginine-glutamic acid dipeptide repeats protein) acts on ATN1 [HINT, HPRD, Lit-BM-17, SPIKE; PMID 10814707, 16713569]
DMPK (Myotonin-protein kinase) acts on ATN1 [HPRD, PhosphoPoint, SPIKE; PMID 16713569]
GAPDH (Glyceraldehyde-3-phosphate dehydrogenase) acts on ATN1 [HPRD, SPIKE; PMID 16713569]
MAPK9 (Mitogen-activated protein kinase 9) inhibits ATN1 [SIGNOR, iPTMnet; PMID 12812981]
CTCF (Transcriptional repressor CTCF) regulates transcription of ATN1 [ENCODE-proximal, ORegAnno, PAZAR, DoRothEA confidence A; PMID 22951020]
FOXP3 (Forkhead box protein P3) regulates transcription of ATN1 [HTRIdb; PMID 20554955]
STAT6 (Signal transducer and activator of transcription 6) regulates transcription of ATN1 [PAZAR; PMID 21828071]
Phosphorylation at Ser739 by MAPK8 [HPRD, KEA, PhosphoSite, SIGNOR, dbPTM, phosphoELM; PMID 12812981, 15302935, 17081983]; MAPK10 [HPRD, KEA, PhosphoSite, SIGNOR, phosphoELM; PMID 12812981, 15302935]; MAPK9 [SIGNOR; PMID 12812981]
Binding partners, no direction known: AGRN [HPRD, SPIKE; PMID 16713569]; ALG13 [HPRD, SPIKE; PMID 16713569, 17145710]; ARF3 [HPRD, SPIKE; PMID 16713569]; ATN1 [HINT, HPRD; PMID 9647693, 16713569]; BAG6 [HPRD, SPIKE; PMID 16713569]; CACNB1 [HPRD, SPIKE; PMID 16713569]; CBFA2T2 [HPRD, SPIKE; PMID 16713569]; CHRD [HPRD, SPIKE; PMID 16713569]; CPAP [HPRD, SPIKE; PMID 16713569]; CRACR2A [HPRD, SPIKE; PMID 16713569, 17145710]; CRIP2 [HPRD, SPIKE; PMID 16713569]; DVL2 [HPRD, SPIKE; PMID 16713569]; ECM1 [HPRD, SPIKE; PMID 16713569]; EFEMP1 [HPRD, SPIKE; PMID 16713569]; EFEMP2 [HPRD, SPIKE; PMID 16713569]; EWSR1 [HPRD, Lit-BM-17, SPIKE; PMID 16713569, 24999758]; FBLN1 [HPRD, SPIKE; PMID 16713569]; FBLN2 [HPRD, SPIKE; PMID 16713569]; FBLN5 [HPRD, SPIKE; PMID 16713569]; GCC1 [HPRD, SPIKE; PMID 16713569]; GIGYF1 [HPRD, SPIKE; PMID 16713569]; GRN [HPRD, SPIKE; PMID 16713569]; HSPG2 [HPRD, SPIKE; PMID 16713569]; ITCH [HPRD, SPIKE; PMID 9647693, 16713569]; JAG2 [HPRD, SPIKE; PMID 16713569]; KAT6A [HPRD, SPIKE; PMID 16713569]; KAT6B [HPRD, SPIKE; PMID 16713569]; KAT7 [HPRD, SPIKE; PMID 16169070, 16713569]; KRT31 [HPRD, SPIKE; PMID 16713569]; KRTAP4-12 [HPRD, SPIKE; PMID 16713569]
Binding partners, no direction known: LENG8 [HPRD, HuRI, SPIKE; PMID 16713569]; LRP2 [HPRD, SPIKE; PMID 16713569]; LTBP1 [HPRD, SPIKE; PMID 16713569]; LTBP4 [HPRD, SPIKE; PMID 16713569]; LYST [HPRD, SPIKE; PMID 11984006, 16713569]; MAGI1 [HPRD, SPIKE; PMID 9647693, 16713569]; MAP7D1 [HPRD, SPIKE; PMID 16713569, 17145710]; MBP [HPRD, SPIKE; PMID 16713569]; MDFI [HPRD, SPIKE; PMID 16713569]; MEGF11 [HPRD, SPIKE; PMID 16713569, 17145710]; MEGF6 [HPRD, SPIKE; PMID 16713569]; MEGF8 [HPRD, SPIKE; PMID 16713569]; NCK2 [HPRD, SPIKE; PMID 16713569]; NELL1 [HPRD, SPIKE; PMID 16713569]; NELL2 [HPRD, SPIKE; PMID 16713569]; NOC2L [HPRD, SPIKE; PMID 16713569, 17145710]; PCSK5 [HPRD, SPIKE; PMID 16713569]; PDCD6IP [HPRD, SPIKE; PMID 9647693, 16713569]; PFKL [HPRD, SPIKE; PMID 16713569]; PLEKHA5 [Lit-BM-17, SPIKE; PMID 16713569, 17145710]; PLSCR1 [HPRD, SPIKE; PMID 16713569]; PRRC2A [HPRD, SPIKE; PMID 16713569]; PSMA3 [HPRD, SPIKE; PMID 16713569]; PSME3 [HPRD, SPIKE; PMID 16713569]; RAD54L2 [HPRD, SPIKE; PMID 16713569, 17145710]; RBFOX1 [Lit-BM-17, SPIKE; PMID 16713569]; RBFOX2 [HPRD, SPIKE; PMID 16713569]; RBM10 [HPRD, SPIKE; PMID 16713569]; RBM10 [HPRD, SPIKE; PMID 16713569]; RBPMS [HPRD, SPIKE; PMID 16713569]
Binding partners, no direction known: RCHY1 [HPRD, SPIKE; PMID 16713569]; RHOXF2 [HPRD, Lit-BM-17, SPIKE; PMID 16713569]; RNF31 [HPRD, SPIKE; PMID 16713569]; RUNX1T1 [HINT, HPRD, HuRI, Lit-BM-17, SPIKE; PMID 10973986, 16713569]; SIAH1 [HPRD, Lit-BM-17, SPIKE; PMID 16713569, 21988832]; SIAH2 [HPRD, SPIKE; PMID 16713569]; SLIT1 [HPRD, SPIKE; PMID 16713569]; SPAG5 [HPRD, SPIKE; PMID 16713569]; STXBP4 [HPRD, SPIKE; PMID 16713569]; SYVN1 [HPRD, SPIKE; PMID 16713569]; TEP1 [HPRD, SPIKE; PMID 16713569]; TLE1 [HPRD, SPIKE; PMID 16169070, 16713569]; TLE5 [HPRD, SPIKE; PMID 16713569]; TRIP6 [HPRD, Lit-BM-17, SPIKE; PMID 16713569]; USP54 [HPRD, SPIKE; PMID 16713569]; VIM [HPRD, SPIKE; PMID 16169070, 16713569]; WDR5 [HINT, HPRD, IntAct, Lit-BM-17, SPIKE; PMID 33961781, 16713569, 26186194, 27705803]; WWP1 [HINT, HPRD, SPIKE; PMID 9647693, 16713569]; WWP2 [HINT, HPRD, SPIKE; PMID 9647693, 16713569]; ZMYND8 [HPRD, SPIKE; PMID 16713569]; ZSWIM8 [HPRD, SPIKE; PMID 16713569, 17145710]

Intercellular roles and location: intracellular